L-histidine biosynthesis in Prochlorococcus marinus (strain NATL2A)

Class: Amino-acid biosynthesis

Sub-pathway: L-histidine from 5-phospho-alpha-D-ribose 1-diphosphate
Step 1 of 9: ATP phosphoribosyltransferase, gene hisG (PMN2A_1890), UniProt Q46GM0, EC 2.4.2.17
  1-(5-phospho-beta-D-ribosyl)-ATP + diphosphate = 5-phospho-alpha-D-ribose 1-diphosphate + ATP [RHEA:18473]
  Location: Cytoplasm
  Evidence for the pathway: by sequence model
Step 1 of 9: ATP phosphoribosyltransferase regulatory subunit, gene hisZ (PMN2A_0307), UniProt Q46L29
  Location: Cytoplasm
  Function: Required for the first step of histidine biosynthesis. May allow the feedback regulation of ATP phosphoribosyltransferase activity by histidine.
  Evidence for the pathway: by sequence model
Step 4 of 9: 1-(5-phosphoribosyl)-5-[(5-phosphoribosylamino)methylideneamino] imidazole-4-carboxamide isomerase, gene hisA (PMN2A_0204), UniProt Q46LD2, EC 5.3.1.16
  1-(5-phospho-beta-D-ribosyl)-5-[(5-phospho-beta-D-ribosylamino)methylideneamino]imidazole-4-carboxamide = 5-[(5-phospho-1-deoxy-D-ribulos-1-ylimino)methylamino]-1-(5-phospho-beta-D-ribosyl)imidazole-4-carboxamide [RHEA:15469]
  Location: Cytoplasm
  Evidence for the pathway: by sequence model
Step 5 of 9: Imidazole glycerol phosphate synthase subunit HisF, gene hisF (PMN2A_1761), UniProt Q46GY9, EC 4.3.2.10
  5-[(5-phospho-1-deoxy-D-ribulos-1-ylimino)methylamino]-1-(5-phospho-beta-D-ribosyl)imidazole-4-carboxamide + L-glutamine = D-erythro-1-(imidazol-4-yl)glycerol 3-phosphate + 5-amino-1-(5-phospho-beta-D-ribosyl)imidazole-4-carboxamide + L-glutamate + H(+) [RHEA:24793]
  Location: Cytoplasm
  Function: IGPS catalyzes the conversion of PRFAR and glutamine to IGP, AICAR and glutamate. The HisF subunit catalyzes the cyclization activity that produces IGP and AICAR from PRFAR using the ammonia provided by the HisH subunit.
  Evidence for the pathway: by sequence model
Step 5 of 9: Imidazole glycerol phosphate synthase subunit HisH, gene hisH (PMN2A_0692), UniProt Q46JZ5, EC 4.3.2.10, 3.5.1.2
  5-[(5-phospho-1-deoxy-D-ribulos-1-ylimino)methylamino]-1-(5-phospho-beta-D-ribosyl)imidazole-4-carboxamide + L-glutamine = D-erythro-1-(imidazol-4-yl)glycerol 3-phosphate + 5-amino-1-(5-phospho-beta-D-ribosyl)imidazole-4-carboxamide + L-glutamate + H(+) [RHEA:24793]
  L-glutamine + H2O = L-glutamate + NH4(+) [RHEA:15889]
  Location: Cytoplasm
  Evidence for the pathway: by sequence model
Step 6 of 9: Imidazoleglycerol-phosphate dehydratase, gene hisB (PMN2A_1647), UniProt Q46H93, EC 4.2.1.19
  D-erythro-1-(imidazol-4-yl)glycerol 3-phosphate = 3-(imidazol-4-yl)-2-oxopropyl phosphate + H2O [RHEA:11040]
  Location: Cytoplasm
  Evidence for the pathway: by sequence model
Step 9 of 9: Histidinol dehydrogenase, gene hisD (PMN2A_1019), UniProt Q46J19, EC 1.1.1.23
  L-histidinol + 2 NAD(+) + H2O = L-histidine + 2 NADH + 3 H(+) [RHEA:20641]
  Cofactors: Zn(2+)
  Function: Catalyzes the sequential NAD-dependent oxidations of L-histidinol to L-histidinaldehyde and then to L-histidine.
  Evidence for the pathway: by sequence model
